Kdm1a: innate immunity interactions
Curated in InnateDB. Organism: Mus musculus.

Eed interacts with Kdm1a (physical association). coimmunoprecipitation, stem cell, embryo, PMID 24457600; affinity chromatography technology, PMID 24457600